Intestinal epithelial cell autophagy deficiency suppresses inflammation-associated colon tumorigenesis
Intestinal epithelial cell autophagy deficiency suppresses inflammation-associated colon tumorigenesis. Hao Liu, et al. Mol Ther Nucleic Acids. 2022 Jun 14;28:35-46. PMC8924538, F7

Proposed model for the role of autophagy in colorectal carcinogenesisIn response to AOM/DSS treatment, autophagy deficiency destroys epithelial barrier integrity to reduce the survival and proliferation of neoplastic epithelial cells by the inhibition of STAT3/ERK pathway, thus limiting colorectal carcinogenesis. Besides, autophagy dysfunction also induces an antitumor immune response by promoting the recruitment of T cells and the expression of key cytokines and chemokines to inhibit tumor growth. IFN, interferon.

Automatic matches of the figure's words to Homo sapiens gene names (unchecked): COL2A1, NR0B1, MPZ, PMP22, STAT3, EPHB2, MAPK1, MAPK3, CXCL10, CXCL11, CXCL12, CXCL13, CXCL14, CXCL9, PF4, CXCL1, CXCL2, CXCL3, CXCL5, CXCL6, CXCL8, PPBP, IFNG, CD8A, CD8B
